# Mfla_0336 regulon

Organism: Methylotenera mobilis JLW8
Source: RegPrecise 3
Regulator type: Transcription factor
Size: 3 genes in 1 operons
Method: comparative genomics reconstruction; positions are relative to the first gene's start codon

Regulated operons:
Operon fdhA2-Mmol_0469-Mfla_0336
  Site: AACTGTGCTCTAAAA-(9)-TTCTGTGCCTGTTTT at -141 (score 7.8)
  fdhA2 (Mmol_0470): Putative formate dehydrogenase oxidoreductase protein
  Mmol_0469: hypothetical protein
  Mfla_0336 (Mmol_0468): Transcriptional regulator, GntR family

Regulator family: GntR/MocR
Regulator locus tag: Mmol_0468
Regulog: Mfla_0336 - Various betaproteobacteria
